SMURF2: innate immunity interactions
Curated in InnateDB. Organism: Homo sapiens.

- LAPTM5 interacts with SMURF2 (physical association). two hybrid, PMID 15231748
- SMAD3 interacts with SMURF2 (physical association). tandem affinity purification, keratinocyte, keratinocyte cell line, PMID 18729074; affinity chromatography technology, PMID 15221015; affinity chromatography technology, PMID 11389444; affinity chromatography technology, PMID 19122240; affinity chromatography technology, PMID 11158580; affinity chromatography technology, PMID 22045334; affinity chromatography technology, PMID 19917253; affinity chromatography technology, PMID 18729074; anti tag coimmunoprecipitation, PMID 22045334; peptide array, PMID 22045334; affinity chromatography technology, PMID 23973329
- SMURF2 interacts with RNF11 (physical association). two hybrid, PMID 15231748; affinity chromatography technology, PMID 20676133
- SMURF2 interacts with SMAD2 (physical association). two hybrid, PMID 15231748; tandem affinity purification, keratinocyte, keratinocyte cell line, PMID 18729074; affinity chromatography technology, PMID 15221015; affinity chromatography technology, PMID 11389444; affinity chromatography technology, PMID 19122240; affinity chromatography technology, PMID 11158580; affinity chromatography technology, PMID 19620243; affinity chromatography technology, PMID 18729074; peptide array, PMID 22045334